MNXR146709: undecaprenyl phosphate-L-Ara4FN formylase

Reaction: formate (MNXM39) + Undecaprenyl phosphate-4-amino-4-deoxy-L-arabinose (MNXM90891) = undecaprenyl phosphate-4-amino-4-formyl-L-arabinose (MNXM741042) + H2O (WATER)
Mass and charge balanced.
Compounds:
- formate (MNXM39; chebi:15740), CHO2, charge -1, SMILES [H]C(=O)[O-]
- Undecaprenyl phosphate-4-amino-4-deoxy-L-arabinose (MNXM90891; biggM:uLa4n), C60H100NO7P, charge 0, SMILES CC(C)=CCCC(C)=CCCC(C)=CCCC(C)=CCCC(C)=CCCC(C)=CCCC(C)=CCCC(C)=CCCC(C)=CCCC(C)=CCCC(C)=CCOP(=O)([O-])OC1OCC([NH3+])C(O)C1O
- undecaprenyl phosphate-4-amino-4-formyl-L-arabinose (MNXM741042; metacycM:CPD0-2153), C61H99NO8P, charge -1, SMILES CC(C)=CCC/C(C)=C/CC/C(C)=C/CC/C(C)=C/CC/C(C)=C/CC/C(C)=C/CC/C(C)=C/CC/C(C)=C/CC/C(C)=C/CC/C(C)=C/CC/C(C)=C/COP(=O)([O-])O[C@@H]1OCC(N)(C=O)[C@H](O)[C@H]1O
- H2O (WATER; mnx:WATER), H2O, charge 0, SMILES [H]O[H]

The same reaction in each source database:
- ModelSEED rxn09363 (undecaprenyl phosphate-L-Ara4FN formylase; UPLA4FNF): H2O + undecaprenyl phosphate-4-amino-4-formyl-L-arabinose = Formate + H+ + undecaprenyl phosphate-4-amino-4-deoxy-L-arabinose
